Organism: Clostridium perfringens (strain ATCC 13124 / DSM 756 / JCM 1290 / NCIMB 6125 / NCTC 8237 / Type A)

Sub-pathway: phosphatidylethanolamine from CDP-diacylglycerol
Step 2 of 2: Phosphatidylserine decarboxylase proenzyme, gene psd (CPF_0033), UniProt Q0TV39, EC 4.1.1.65
  a 1,2-diacyl-sn-glycero-3-phospho-L-serine + H(+) = a 1,2-diacyl-sn-glycero-3-phosphoethanolamine + CO2 [RHEA:20828]
  Cofactors: pyruvate
  Location: Cell membrane; Peripheral membrane protein
  Function: Catalyzes the formation of phosphatidylethanolamine (PtdEtn) from phosphatidylserine (PtdSer).
  Evidence for the pathway: by sequence model

Pathway: phosphatidylethanolamine biosynthesis (phospholipid metabolism) in Clostridium perfringens (strain ATCC 13124 / DSM 756 / JCM 1290 / NCIMB 6125 / NCTC 8237 / Type A).
